Vitamin K Metabolism
Source: PathBank, through Pathway Commons. Organism: Homo sapiens.
Pathway Commons derived these pairs by rule from the database's reactions. Any PMIDs belong to those reactions, and may not test the pair.

Network:
- GGCX catalyses a step that precedes the step catalysed by VKORC1 [PMID 646989, 2664828, 2738071, 3370190, 3932474, 4091996 and 24 more].
- carbon dioxide is consumed under control of GGCX [PMID 2664828, 2738071, 2788012, 3009023, 3461460, 3667614 and 15 more].
- phylloquinone is consumed under control of NQO1.
- vitamin K epoxide is consumed under control of VKORC1 [PMID 23928358, 29581108].
- phyllohydroquinone is consumed under control of GGCX [PMID 9845520, 12475254].
- L-1,4-dithiothreitol is consumed under control of VKORC1.
- Gla protein is consumed under control of GGCX.
- Each of carbon dioxide, phyllohydroquinone, Gla protein is used to produce Gla protein precursor, vitamin K epoxide.
- phylloquinone is used to produce phyllohydroquinone.
- Each of vitamin K epoxide, L-1,4-dithiothreitol is used to produce (4R,5R)-1,2-dithiane-4,5-diol, phylloquinone.
- GGCX controls production of Gla protein precursor, vitamin K epoxide.
- NQO1 controls production of phyllohydroquinone [PMID 178539].
- VKORC1 controls production of (4R,5R)-1,2-dithiane-4,5-diol, phylloquinone.
- carbon dioxide reacts with Gla protein, phyllohydroquinone.
- vitamin K epoxide reacts with L-1,4-dithiothreitol.
- phyllohydroquinone reacts with Gla protein.

Genes (3): GGCX, NQO1, VKORC1
Small molecules (8): (4R,5R)-1,2-dithiane-4,5-diol; Gla protein; Gla protein precursor; L-1,4-dithiothreitol; carbon dioxide; phyllohydroquinone; phylloquinone; vitamin K epoxide